deineko1 (SBML model, repository ICB-DCM/solverstudy)

Organism: Homo sapiens


Species
- E2F: symbol y1; initial 0.014; UniProt Q01094 E2F1
- pRB: symbol y2; initial 0.006; UniProt P06400 RB1
- Phosphorylated pRB: symbol y3; initial 0; UniProt P06400 RB1
- inactive cycE_cdk2: symbol y4; initial 0; UniProt P24941 CDK2; UniProt P24864 CCNE1
- active cycE_cdk2: symbol y5; initial 0.0001; UniProt P24941 CDK2; UniProt P24864 CCNE1
- AP-1: symbol y6; initial 0; UniProt P05412 JUN

Reactions
1. R1: (nothing) => E2F
   modifier: pRB (lowers the rate)
   rate = emax * k1 * y1 / (k1 * y1 + (k1_prime + k1_double_prime * y1) * y2)
   GO:0006412
2. R10: active cycE_cdk2 => inactive cycE_cdk2
   rate = k4a * y5
3. R11: inactive cycE_cdk2 => (nothing)
   rate = phi4i * y4
4. R12: active cycE_cdk2 => (nothing)
   rate = phi4a * y5
   GO:0019941
5. R13: (nothing) => AP-1
   modifier: E2F
   rate = k6 * y1
   GO:0045727, GO:0003700
6. R14: (nothing) => AP-1
   rate = F6
   GO:0006412
7. R15: AP-1 => (nothing)
   rate = phi6 * y6
   GO:0019941
8. R2: E2F => (nothing)
   rate = phi1 * y1
   GO:0019941
9. R3: (nothing) => pRB
   modifier: E2F (raises the rate)
   rate = k2 * y1
   GO:0003700, GO:0045727
10. R4: pRB => Phosphorylated pRB
   modifier: active cycE_cdk2 (raises the rate)
   rate = k3 * y2 * y5
   GO:0004693
11. R5: pRB => (nothing)
   rate = phi2 * y2
   GO:0019941
12. R6: Phosphorylated pRB => (nothing)
   rate = phi3 * y3
   GO:0019941
13. R7: (nothing) => inactive cycE_cdk2
   modifier: E2F (raises the rate)
   rate = k4 * y1
   GO:0003700, GO:0045727
14. R8: (nothing) => inactive cycE_cdk2
   modifier: AP-1 (raises the rate)
   rate = k4_double_prime * y6
   GO:0003700, GO:0045727
15. R9: inactive cycE_cdk2 => active cycE_cdk2
   rate = k4i * y4 * y5
   GO:0000082

Rules and equations
- F6 = {0.044 if time <= 60; otherwise 0}

Parameters
emax = 2; k1 = 1; k1_double_prime = 10; k1_prime = 1; k2 = 1; k3 = 0.4; k4 = 0.09; k4_double_prime = 0.1; k4a = 2; k4i = 1; k6 = 0; phi1 = 0.1
phi2 = 0.01; phi3 = 0.1; phi4a = 0.01; phi4i = 0.01; phi6 = 0.1